A human signalling or metabolic network element (an asterisk marks a variant)

Definition:
CCL25 -> (CCR9,CCR11)

Steps:
(1) CCL25 activates (CCR9,CCR11) (CCR9, ACKR4).

Genes:
CCL25; C-C motif chemokine ligand 25 (GeneID 6370)
CCR9; C-C motif chemokine receptor 9 (GeneID 10803)
ACKR4; atypical chemokine receptor 4 (GeneID 51554)

The network described above: CCL25 to CCR9/11 signaling
KEGG network element N01221, Homo sapiens
Type: Reference

Network maps:
Cytokine-cytokine receptor interaction (viruses) (nt06150)

Pathways:
Cytokine-cytokine receptor interaction (hsa04060)

References:
Turner MD et al. Cytokines and chemokines: At the crossroads of cell signalling and inflammatory disease. Biochim Biophys Acta 1843:2563-2582 (2014) doi:10.1016/j.bbamcr.2014.05.014
